Target: LRCH1
Organism: Homo sapiens
Identifier: Q9Y2L9
Protein name: Leucine-rich repeat and calponin homology domain-containing protein 1

Regulation collected from pathway and interaction resources:
1. FOXP3 (Forkhead box protein P3) regulates transcription of LRCH1 [HTRIdb; PMID 20554955]
2. Binding partners, no direction known: DOCK7 [HINT, IntAct; PMID 24255178, 29467281, 33961781, 35271311]; DOCK8 [HINT, IntAct; PMID 24255178, 33961781, 31515488]

Intercellular roles and location: intracellular, transmembrane